# CTD nuclear envelope phosphatase 1 (gene CTDNEP1, UniProt O95476, HMDBP08902, locus 17p13); also called Serine/threonine-protein phosphatase dullard

Organism: Homo sapiens
Type: enzyme
EC: 3.1.3.16
Location: Endoplasmic reticulum membrane; Single-pass membrane protein; Single-pass membrane protein; Nucleus membrane
General function: Involved in phosphatase activity
Specific function: Serine/threonine protein phosphatase forming with CNEP1R1 an active phosphatase complex that dephosphorylates and may activate LPIN1 and LPIN2. LPIN1 and LPIN2 are phosphatidate phosphatases that catalyze the conversion of phosphatidic acid to diacylglycerol and control the metabolism of fatty acids at differents levels. May indirectly modulate the lipid composition of nuclear and/or endoplasmic reticulum membranes and be required for proper nuclear membrane morphology and/or dynamics. May also indirectly regulate the production of lipid droplets and triacylglycerol. May antagonize BMP signaling.
Domains: NIF (PF03031)

## Reactions
A phosphoprotein + Water = a protein + Phosphate (experimental data)

## Associated metabolites
Phosphate; Water; Diacylglycerol

## Gene Ontology
Biological process: positive regulation of triglyceride biosynthetic process; nuclear envelope organization; protein dephosphorylation; protein localization to nucleus
Cellular component: nuclear membrane; integral to membrane; endoplasmic reticulum membrane; Nem1-Spo7 phosphatase complex
Function: phosphoric ester hydrolase activity; phosphatase activity; hydrolase activity; catalytic activity; hydrolase activity, acting on ester bonds
Molecular function: protein serine/threonine phosphatase activity

## References
PMID 15489334, PMID 16625196, PMID 16533400, PMID 12083771, PMID 17420445